# C8x-C8y:*-O2x:C8x+C8y-C8x+C8y; C8x-C8y:*-O2x:C8y+C8y-C8y+C8y; O1a-O2a:*-C1a:C8y-C8y; O1a-O2a:*-C1a:C8y-C8y
KEGG reaction class RC02300 (atom-type changes at the reaction centre, the different atoms and the matched atoms)

Substrate-product pairs
(S)-N-Methylcoclaurine / (+)-Tetrandrine

Reactions
2 (S)-N-Methylcoclaurine <=> (+)-Tetrandrine (R08459)
